Pathway figure: Central metabolic pathway of Rlv3841 showing the metabolism of glucose and succinate
Paper: Role of O2 in the Growth of Rhizobium leguminosarum bv. viciae 3841 on Glucose and Succinate. Rachel M. Wheatley, et al. J Bacteriol. 2017 Jan 1;199(1):e00572-16. PMC5165102, F2
Text mining of the figure suggests these Homo sapiens genes: ENO3, SDHB, ENO1, ENO4, UBR5, EDA, THADA, ENO2, RASA1, PRKG1, VCAN, WDTC1, PDHA1, MAP4K3

Caption: Central metabolic pathway of Rlv3841 showing the metabolism of glucose and succinate. Candidate genes for enzymes performing the catalytic steps are shown in colored boxes according to their INSeq mutant classification: red, growth essential (ES) under all growth conditions; orange, growth defective (GD) under all growth conditions; green, growth neutral (NE) under all growth conditions; gray, growth impaired on glucose, i.e., growth essential or growth defective specifically on glucose; blue, growth impaired on succinate, i.e., growth essential or growth defective specifically on succinate; purple, growth essential (ES) on glucose and growth defective on succinate.
